TDG: innate immunity interactions
Curated in InnateDB. Organism: Homo sapiens.

- TDG physically interacts with Mx1 (physical interaction). two hybrid, PMID 11716541